SLIT1 (slit homolog 1 (Drosophila))
Signalling relations curated in SPIKE. Organism: Homo sapiens.

- Interacts with: GPC1 (IP) [PMID 16713569]; ATN1 (IP) [PMID 16713569]; ROBO1 (IP) [PMID 16713569]